Klf1 (MGI:MGI:1342771)
Organism: Mus musculus
Type: Gene Ontology causal activity model

Annotated activities:
- Klf1 has DNA binding [sequence similarity: PMID 15820306]
- Klf1 acts causally upstream of or within erythrocyte development [mutant phenotype: PMID 15923635]
- Klf1 acts causally upstream of or within embryonic hemopoiesis [mutant phenotype: PMID 7753194]
- Klf1 acts causally upstream of or within chromatin remodeling [direct assay: PMID 15489291]
- Klf1 acts causally upstream of or within erythrocyte maturation (occurs in blood; results in maturation of erythrocyte) [mutant phenotype: PMID 7753195]
- Klf1 acts causally upstream of or within in utero embryonic development [mutant phenotype: PMID 7753194]
- Klf1 acts causally upstream of or within liver development (results in development of liver and biliary system) [mutant phenotype: PMID 7753194]